Pathway: thiamine diphosphate biosynthesis
Organism: Corynebacterium diphtheriae (strain ATCC 700971 / NCTC 13129 / Biotype gravis)

Class: Cofactor biosynthesis

Member: Phosphomethylpyrimidine synthase, gene thiC (DIP0029), UniProt P61424, EC 4.1.99.17
  5-amino-1-(5-phospho-beta-D-ribosyl)imidazole + S-adenosyl-L-methionine = 4-amino-2-methyl-5-(phosphooxymethyl)pyrimidine + CO + 5'-deoxyadenosine + formate + L-methionine + 3 H(+) [RHEA:24840]
  Cofactors: [4Fe-4S] cluster
  Function: Catalyzes the synthesis of the hydroxymethylpyrimidine phosphate (HMP-P) moiety of thiamine from aminoimidazole ribotide (AIR) in a radical S-adenosyl-L-methionine (SAM)-dependent reaction.
  Evidence for the pathway: by sequence model
Member: Thiazole synthase, gene thiG (DIP0033), UniProt Q6NKI6, EC 2.8.1.10
  [ThiS sulfur-carrier protein]-C-terminal-Gly-aminoethanethioate + 2-iminoacetate + 1-deoxy-D-xylulose 5-phosphate = [ThiS sulfur-carrier protein]-C-terminal Gly-Gly + 2-[(2R,5Z)-2-carboxy-4-methylthiazol-5(2H)-ylidene]ethyl phosphate + 2 H2O + H(+) [RHEA:26297]
  Location: Cytoplasm
  Function: Catalyzes the rearrangement of 1-deoxy-D-xylulose 5-phosphate (DXP) to produce the thiazole phosphate moiety of thiamine. Sulfur is provided by the thiocarboxylate moiety of the carrier protein ThiS. In vitro, sulfur can be provided by H(2)S.
  Evidence for the pathway: by sequence model
